a 5'-end phospho (purine-ribonucleoside) in mRNA (cpd42935) in ModelSEED biochemistry

Formed in:
- H2O + a 5'-end (N(7)-methyl 5'-triphosphoguanosine)-(purine-ribonucleoside) in mRNA <=> 2 H+ + 7-Methylguanosine 5'-diphosphate + a 5'-end phospho (purine-ribonucleoside) in mRNA (rxn50639)
- H2O + a 5'-end (N(2),N(2),N(7)-trimethyl 5'-triphosphoguanosine)-purine ribonucleoside in mRNA <=> 2 H+ + N(2),N(2),N(7)-trimethyl-GDP + a 5'-end phospho (purine-ribonucleoside) in mRNA (rxn55846)